# Vitamin D3
Organism: Mus musculus

Receptors in cell-cell communication lists:
1. Cd36 (Platelet glycoprotein 4): listed by MEBOCOST; metabolite receptor; transporter
2. Got2 (Aspartate aminotransferase, mitochondrial): listed by MEBOCOST; metabolite transporter
3. Vdr (Vitamin D3 receptor): listed by MEBOCOST; metabolite nuclear receptor